An enzyme

[Reaction]
dTDP-beta-L-rhamnose + NADP+ = dTDP-4-dehydro-beta-L-rhamnose + NADPH + H+

[Reactions in KEGG]
dTDP-L-rhamnose + NADP+ <=> dTDP-4-dehydro-beta-L-rhamnose + NADPH + H+ (R02777)

[Substrates]
dTDP-beta-L-rhamnose; NADP+

[Products]
dTDP-4-dehydro-beta-L-rhamnose; NADPH; H+

[Pathways]
Streptomycin biosynthesis (map00521)
Polyketide sugar unit biosynthesis (map00523)
O-Antigen nucleotide sugar biosynthesis (map00541)
Metabolic pathways (map01100)
Biosynthesis of secondary metabolites (map01110)

The enzyme described above: dTDP-4-dehydrorhamnose reductase
EC 1.1.1.133
Class: Oxidoreductases > Acting on the CH-OH group of donors > With NAD+ or NADP+ as acceptor
Systematic name: dTDP-beta-L-rhamnose:NADP+ 4-oxidoreductase
Also called: dTDP-4-keto-L-rhamnose reductase; dTDP-4-ketorhamnose reductase; TDP-4-keto-rhamnose reductase; thymidine diphospho-4-ketorhamnose reductase; dTDP-6-deoxy-L-mannose:NADP+ 4-oxidoreductase; dTDP-6-deoxy-beta-L-mannose:NADP+ 4-oxidoreductase

[Comment]
In the reverse direction, reduction on the 4-position of the hexose moiety takes place only while the substrate is bound to another enzyme that catalyses epimerization at C-3 and C-5; the complex has been referred to as dTDP-L-rhamnose synthase.

[Orthologs]
dTDP-4-dehydrorhamnose 3,5-epimerase/reductase (rfbCD, rmlCD, K23987)
dTDP-4-dehydrorhamnose reductase (rfbD, rmlD, K00067): E. coli rfbD

[History]
EC 1.1.1.133 created 1972

[References]
Melo A and Glaser L. The mechanism of 6-deoxyhexose synthesis. II. Conversion of deoxythymidine diphosphate 4-keto-6-deoxy-D-glucose to deoxythymidine diphosphate L-rhamnose. J Biol Chem 243:1475-8 (1968) PMID:4384782
